(E)-pent-2-en-1-ol + NADP(+) = (E)-2-pentenal + NADPH + H(+)
Rhea reaction RHEA:66448

Participants:
- (E)-pent-2-en-1-ol [(E)-2-penten-1-ol]: CHEBI:89943; formula C5H10O, charge 0; SMILES CC/C=C/CO
- NADP(+) [NADP(3−)]: CHEBI:58349; formula C21H25N7O17P3, charge -3; SMILES NC(=O)c1ccc[n+]([C@@H]2O[C@H](COP(=O)([O-])OP(=O)([O-])OC[C@H]3O[C@@H](n4cnc5c(N)ncnc54)[C@H](OP(=O)([O-])[O-])[C@@H]3O)[C@@H](O)[C@H]2O)c1
- (E)-2-pentenal: CHEBI:156100; formula C5H8O, charge 0; SMILES CC/C=C/C=O
- NADPH [NADPH(4−)]: CHEBI:57783; formula C21H26N7O17P3, charge -4; SMILES NC(=O)C1=CN([C@@H]2O[C@H](COP(=O)([O-])OP(=O)([O-])OC[C@H]3O[C@@H](n4cnc5c(N)ncnc54)[C@H](OP(=O)([O-])[O-])[C@@H]3O)[C@@H](O)[C@H]2O)C=CC1
- H(+) [hydron]: CHEBI:15378; formula H, charge 1; SMILES [H+]
Reaction SMILES (left to right): CC/C=C/CO.NC(=O)C1=CC=C[N+]([C@@H]2O[C@H](COP(=O)([O-])OP(=O)([O-])OC[C@H]3O[C@@H](N4C=NC5=C4N=CN=C5N)[C@H](OP(=O)([O-])[O-])[C@@H]3O)[C@@H](O)[C@H]2O)=C1>>[H]C(=O)/C=C/CC.NC(=O)C1=CN([C@@H]2O[C@H](COP(=O)([O-])OP(=O)([O-])OC[C@H]3O[C@@H](N4C=NC5=C4N=CN=C5N)[C@H](OP(=O)([O-])[O-])[C@@H]3O)[C@@H](O)[C@H]2O)C=CC1.[H+]
Status: approved, chemically balanced.
Gene Ontology function: GO:0008106 alcohol dehydrogenase (NADP+) activity
Cross-references: MetaCyc RXN-12297
Specific form of: a primary alcohol + NADP(+) = an aldehyde + NADPH + H(+) (RHEA:15937)

Enzymes curated in Swiss-Prot (5 proteins, 1 organisms):
- Arabidopsis thaliana (Mouse-ear cress): AKR4C9, NADPH-dependent aldo-keto reductase, chloroplastic (Q0PGJ6; physiological direction right-to-left; experimental; PMID:21169366); ChlADR1, NADPH-dependent aldehyde reductase 1, chloroplastic (Q9FZ42; physiological direction right-to-left; experimental; PMID:21169366); SDR1, (+)-neomenthol dehydrogenase (Q9M2E2; physiological direction right-to-left; experimental; PMID:21169366); ChlADR2, NADPH-dependent aldehyde reductase 2, chloroplastic (Q9SQR2; physiological direction right-to-left; experimental; PMID:21169366); SDR2b, Short-chain dehydrogenase/reductase 2b (Q9ZUH5; physiological direction right-to-left; experimental; PMID:21169366)

Literature: PMID:21169366
